Organism: Escherichia coli K-12 MG1655
General function: transcription, DNA-templated
Specific function: This protein activates the expression of the nitrate reductase (narGHJI) and formate dehydrogenase-N (fdnGHI) operons and represses the transcription of the fumarate reductase (frdABCD) operon in response to a nitrate/nitrite induction signal transmitted by either the NarX or NarQ proteins.

Gene Ontology:
Function: ATP binding; DNA binding; intracellular; nitrate assimilation; phosphorelay signal transduction system; regulation of transcription, DNA-templated; sequence-specific DNA binding transcription factor activity; transcription, DNA-templated

Protein: Nitrate/nitrite response regulator protein NarP (narP, b2193, UniProt P31802)